Reaction: NADH (MNXM10) + trans-Hexadec-2-enoyl-[acp] (MNXM728711) = palmitoyl-[acyl-carrier protein] (MNXM728536) + NAD(+) (MNXM8)
Not balanced or not checked.
Compounds:
- NADH (MNXM10; chebi:57945), C21H27N7O14P2, charge -2, SMILES NC(=O)C1=CN([C@@H]2O[C@H](COP(=O)([O-])OP(=O)([O-])OC[C@H]3O[C@@H](N4C=NC5=C4N=CN=C5N)[C@H](O)[C@@H]3O)[C@@H](O)[C@H]2O)C=CC1
- trans-Hexadec-2-enoyl-[acp] (MNXM728711; chebi:10729), C16H29OS*, charge 0, SMILES [*]SC(=O)/C=C/CCCCCCCCCCCCC
- palmitoyl-[acyl-carrier protein] (MNXM728536; chebi:5697), C16H31OS*, charge 0, SMILES [*]SC(=O)CCCCCCCCCCCCCCC
- NAD(+) (MNXM8; chebi:57540), C21H26N7O14P2, charge -1, SMILES NC(=O)C1=CC=C[N+]([C@@H]2O[C@H](COP(=O)([O-])OP(=O)([O-])OC[C@H]3O[C@@H](N4C=NC5=C4N=CN=C5N)[C@H](O)[C@@H]3O)[C@@H](O)[C@H]2O)=C1

The same reaction in each source database:
- BiGG: Nicotinamide adenine dinucleotide + Palmitoyl-ACP (n-C16:0ACP) = H+ + Nicotinamide adenine dinucleotide - reduced + Trans-Hexadec-2-enoyl-[acyl-carrier protein]
- KEGG: Hexadecanoyl-[acp] + NAD+ <=> trans-Hexadec-2-enoyl-[acp] + NADH + H+
- ModelSEED: NAD + hexadecanoyl-acp = NADH + H+ + (2E)-Hexadecenoyl-[acp]

Names: Enoyl-[acyl-carrier-protein] reductase (NADH) (C16:0 forming)(mitochondrial); Enoyl-[acyl-carrier-protein] reductase (NADH) (n-C16:0); hexadecanoyl-[acp]:NAD+ trans-2-oxidoreductase; Hexadecanoyl-[acyl-carrier protein]:malonyl-CoA C-acyltransferase(decarboxylating, oxoacyl- and enoyl-reducing); 2enoyl-acp reductase (c16:0); C-acyltransferase(decarboxylating, oxoacyl- and enoyl-reducing); Hexadecanoyl-[acyl-carrier protein]:malonyl-CoA; R04969; enoyl-[acyl-carrier protein] reductase [NADH], putative / NADH-dependent enoyl-ACP reductase, putative; enoyl-[acyl-carrier protein] reductase [NADH], chloroplast, putative / NADH-dependent enoyl-ACP reductase, putative; R_R04969_p; enoyl-[acyl-carrier-protein] reductase (NADH); fatty-acyl-CoA synthase system
EC numbers: 1.3.1.9 (enoyl-[acyl-carrier-protein] reductase (NADH)); 2.3.1.-; 2.3.1.86 (fatty-acyl-CoA synthase system)
Source identifiers: BiGG EAR160_m, BiGG EAR160x, BiGG EAR160x_1, KEGG R04969, ModelSEED rxn05328, ModelSEED rxn31277
MetaNetX MNXR149092
